Reaction catalysed:
- 3-ADP-2-phosphoglycerate + H2O = 3-ADP-glycerate + phosphate
Rhea reactions: 3-ADP-2-phosphoglycerate + H2O = 3-ADP-glycerate + phosphate (RHEA:15861)

This is EC 3.1.3.28, ADP-phosphoglycerate phosphatase.
Class: Hydrolases (EC 3.-.-.-) > Acting on ester bonds (EC 3.1.-.-) > Phosphoric monoester hydrolases (EC 3.1.3.-)
Comments:
- Also acts on 2,3-diphosphoglycerate.
